7-cyano-7-deazaguanine biosynthesis in Exiguobacterium artemiae (strain DSM 17290 / CCUG 55495 / CIP 109462 / JCM 13490 / 255-15) (Exiguobacterium sibiricum)

Class: Purine metabolism

Member: 7-cyano-7-deazaguanine synthase, gene queC (Exig_2905), UniProt B1YFM6, EC 6.3.4.20
  7-carboxy-7-carbaguanine + NH4(+) + 2 ATP => 7-cyano-7-carbaguanine + 2 AMP + 2 diphosphate + 2 H(+) [RHEA:27982]
  7-carboxy-7-carbaguanine + ATP + H(+) => 7-carboxyadenylyl-7-carbaguanine + diphosphate [RHEA:85175]
  7-carboxyadenylyl-7-carbaguanine + NH4(+) => 7-amido-7-carbaguanine + AMP + 2 H(+) [RHEA:85179]
  7-amido-7-carbaguanine + ATP => 7-iminomethyladenylyl-7-carbaguanine + diphosphate [RHEA:85183]
  7-iminomethyladenylyl-7-carbaguanine => 7-cyano-7-carbaguanine + AMP + H(+) [RHEA:85187]
  Cofactors: Zn(2+)
  Function: Catalyzes the ATP-dependent conversion of 7-carboxy-7-deazaguanine (CDG) to 7-cyano-7-deazaguanine (preQ(0)).
  Evidence for the pathway: by sequence model
